Organism: Catharanthus roseus (Madagascar periwinkle) (Vinca rosea)

Member: 7-deoxyloganetic acid glucosyl transferase, gene 7DLGT, UniProt U5NH37, EC 2.4.1.323
  7-deoxyloganetate + UDP-alpha-D-glucose = 7-deoxyloganate + UDP + H(+) [RHEA:39895] PMID:24104568, PMID:24710322
  Location: Nucleus. Cytoplasm, cytosol
  Evidence for the pathway: experimental (PMID:24104568, PMID:24710322)
Member: 7-deoxyloganic acid hydroxylase, gene 7DLH, UniProt U5NE19, EC 1.14.14.85
  7-deoxyloganate + reduced [NADPH--hemoprotein reductase] + O2 => loganate + oxidized [NADPH--hemoprotein reductase] + H2O + H(+) [RHEA:57576] PMID:24103035, PMID:24710322
  Location: Endoplasmic reticulum membrane; Single-pass membrane protein
  Function: Component of the seco-iridoid and derivatives monoterpenoid indole alkaloids (MIAs, e.g. vincristine, quinine, and strychnine) biosynthesis pathway. Catalyzes the conversion of 7-deoxyloganic acid into loganic acid (PubMed:24103035, PubMed:24710322). Not active on 7-deoxyloganetic acid (PubMed:24710322).
  Evidence for the pathway: experimental (PMID:24710322)
Member: 8-hydroxygeraniol oxidoreductase, gene 8HGO, UniProt W8JWV8, EC 1.1.1.-
  (6E)-8-hydroxygeranial + NAD(+) <=> (6E)-8-oxogeranial + NADH + H(+) [RHEA:58844] PMID:24710322
  (6E)-8-hydroxygeraniol + NAD(+) <=> (6E)-8-hydroxygeranial + NADH + H(+) [RHEA:58848] PMID:24710322
  (6E)-8-oxogeraniol + NAD(+) <=> (6E)-8-oxogeranial + NADH + H(+) [RHEA:58852] PMID:24710322
  (6E)-8-hydroxygeraniol + NAD(+) <=> (6E)-8-oxogeraniol + NADH + H(+) [RHEA:58856] PMID:24710322
  Cofactors: Zn(2+)
  Location: Nucleus. Cytoplasm, cytosol
  Function: Component of the seco-iridoid and derivatives monoterpenoid indole alkaloids (MIAs, e.g. vincristine, quinine, and strychnine) biosynthesis pathway. Catalyzes two successive and reversible oxidation steps for the formation of 8-oxogeranial from 8-hydroxygeraniol. Active with 8-OH-geraniol, 8-OH-geranial and 8-oxogeraniol in the presence of NAD(+).
  Evidence for the pathway: experimental (PMID:24710322)
Member: O-acetylstemmadenine oxidase, gene ASO, UniProt A0A2S1XB67, EC 1.21.3.11
  O-acetyl-15alpha-stemmadenine + O2 => precondylocarpine acetate + H2O2 [RHEA:58572] PMID:29724909, PMID:30256480
  Cofactors: FAD
  Location: Endoplasmic reticulum. Vacuole. Vesicle
  Function: Component of the seco-iridoid and derivatives monoterpenoid indole alkaloids (MIAs, e.g. vinblastine, catharanthine, tabersonine, vincadifformine, vindoline, vincristine, quinine and strychnine) biosynthesis pathway. Converts O-acetylstemmadenine (OAS) to reactive acetylated intermediates, likely dihydroprecondylocarpine acetate.
  Evidence for the pathway: experimental (PMID:29724909, PMID:30256480)
Member: Catharanthine synthase, gene CS, UniProt A0A2P1GIW2, EC 5.5.1.37
  dehydrosecodine => catharanthine [RHEA:81311] PMID:29511102, PMID:29724909, PMID:32066966
  Location: Cytoplasm, cytosol. Nucleus
  Evidence for the pathway: experimental (PMID:29511102, PMID:32066966)
Member: Alstonine synthase, gene CYP71AY1, UniProt W8JDE2, EC 1.14.14.-
  tetrahydroalstonine + A + reduced [NADPH--hemoprotein reductase] + O2 = alstonine + AH2 + oxidized [NADPH--hemoprotein reductase] + 2 H2O + H(+) [RHEA:58128] PMID:29942076
  ajmalicine + A + reduced [NADPH--hemoprotein reductase] + O2 = serpentine + AH2 + oxidized [NADPH--hemoprotein reductase] + 2 H2O + H(+) [RHEA:58132] PMID:29942076
  Cofactors: heme
  Location: Endoplasmic reticulum membrane; Single-pass type II membrane protein
  Function: Involved in monoterpene indole alkaloids (MIAs) biosynthesis (PubMed:29942076). Converts by aromatization the tetrahydro-beta-carboline alkaloids tetrahydroalstonine and ajmalicine to the corresponding beta-carboline alkaloids alstonine and serpentine, respectively (PubMed:29942076).
  Evidence for the pathway: curator inference
Member: CYP enzymes assisting alcohol dehydrogenase, gene CYPADH, UniProt A0A0C5DM37, EC 1.1.1.-
  Cofactors: Zn(2+)
  Function: May be a positive catalyzer of strictosidine production by assisting secologanin biosynthesis, thus being involved in monoterpene indole alkaloids accumulation.
  Evidence for the pathway: experimental (PMID:25675512)
Member: Dehydroprecondylocarpine acetate synthase, gene DPAS, UniProt A0A1B1FHP3, EC 1.3.1.128
  precondylocarpine acetate + NADPH + H(+) => dihydroprecondylocarpine acetate + NADP(+) [RHEA:58576] PMID:29724909, PMID:36198083
  Cofactors: Zn(2+)
  Location: Cytoplasm, cytosol
  Evidence for the pathway: experimental (PMID:29724909)
Member: Geissoschizine oxidase, gene GO, UniProt I1TEM0, EC 1.14.19.80
  (19E)-geissoschizine + reduced [NADPH--hemoprotein reductase] + O2 => akuammicine + formate + oxidized [NADPH--hemoprotein reductase] + H2O + H(+) [RHEA:58520] PMID:28827772, PMID:29511102
  (19E)-geissoschizine + reduced [NADPH--hemoprotein reductase] + O2 => 3,17-didehydrostemmadenine + oxidized [NADPH--hemoprotein reductase] + 2 H2O [RHEA:58516] PMID:29511102
  Cofactors: heme
  Location: Membrane; Single-pass membrane protein
  Evidence for the pathway: experimental (PMID:29511102)
Member: Geissoschizine synthase, gene GS, UniProt W8JWW7, EC 1.3.1.36
  4,21-dehydrogeissoschizine + NADPH => (19E)-geissoschizine + NADP(+) [RHEA:11376] PMID:29147812, PMID:30256480
  Cofactors: Zn(2+)
  Function: Component of the seco-iridoid and derivatives monoterpenoid indole alkaloids (MIAs, e.g. catharanthine, tabersonine, vincadifformine, vindoline, vincristine, quinine and strychnine) biosynthesis pathway (PubMed:29147812, PubMed:30256480). During the conversion of strictosidine aglycone to geissoschizine, catalyzes iminium reduction on 4,21-dehydrogeissoschizine to produce 19E-geissoschizine, precursor of catharanthine and tabersonine derivatives (PubMed:29147812, PubMed:30256480, PubMed:36198083). May also trigger the production of reactive intermediate used by the HL1, HL2, HL3 and HL4 to form catharanthine, vincadifformine and tabersonine (PubMed:30256480).
  Evidence for the pathway: experimental (PMID:29147812, PMID:30256480)
Member: Hydrolase 3, gene HL3, UniProt A0A2P1GIY2, EC 4.-.-.-
  dihydroprecondylocarpine acetate + NADPH => (+)-vincadifformine + acetate + NADP(+) [RHEA:58588] PMID:30256480
  Evidence for the pathway: experimental (PMID:30256480)
Member: Hydrolase 4, gene HL4, UniProt A0A2P1GIY1, EC 4.-.-.-
  Function: Component of the seco-iridoid and derivatives monoterpenoid indole alkaloids (MIAs, e.g. vincadifformine) biosynthesis pathway. Catalyzes the conversion of O-acetylstemmadenine (OAS) to vincadifformine. May also trigger the formation of additional unknown MIAs.
  Evidence for the pathway: experimental (PMID:30256480)
Member: Iridoid oxidase, gene IO, UniProt W8JIS5, EC 1.14.14.161
  (+)-cis-trans-nepetalactol + 3 reduced [NADPH--hemoprotein reductase] + 3 O2 => 7-deoxyloganetate + 3 oxidized [NADPH--hemoprotein reductase] + 4 H2O + 4 H(+) [RHEA:57560] PMID:24710322
  Location: Endoplasmic reticulum membrane; Multi-pass membrane protein
  Evidence for the pathway: experimental (PMID:24710322)
Member: Loganic acid O-methyltransferase, gene LAMT, UniProt B2KPR3, EC 2.1.1.50
  loganate + S-adenosyl-L-methionine => loganin + S-adenosyl-L-homocysteine [RHEA:12508] PMID:18326827, PMID:24104568, PMID:29399933
  Cofactors: Mg(2+)
  Regulation: Strongly repressed by loganin and slightly by S-adenosyl-L-homocysteine.
  Function: Component of the seco-iridoid and derivatives monoterpenoid indole alkaloids (MIAs, e.g. vinblastine and ajmalicine) biosynthesis pathway. Catalyzes the methylation of loganic acid (6S,7R) to produce loganin (PubMed:18326827, PubMed:24104568, PubMed:29399933). Weak activity with secologanic acid as substrate. Inactive on deoxyloganic, dehydrologanic, epiloganic and loganetic acid (PubMed:18326827).
  Evidence for the pathway: experimental (PMID:18326827, PMID:24104568)
Member: Minovincinine 19-hydroxy-O-acetyltransferase, gene MAT, UniProt Q8GZU0, EC 2.3.1.-
  (+)-minovincinine + acetyl-CoA => (+)-echitovenine + CoA [RHEA:61080] PMID:11154328, PMID:29438577, PMID:31009114
  Location: Cytoplasm. Nucleus
  Function: Component of the monoterpenoid indole alkaloids (MIAs, e.g. echitovenine, tabersonine, lochnericine, 19-hydroxytabersonine and horhammericine) biosynthetic pathway; MIAs are used in cancer treatment and other medical applications (PubMed:31009114). Acyltransferase catalyzing the conversion of (+)-minovincinine to (+)-echitovenine (PubMed:11154328, PubMed:29438577, PubMed:31009114).
  Evidence for the pathway: experimental (PMID:31009114)
Member: Protein REDOX 1, gene Redox1, UniProt A0A2P1GIW4, EC 1.5.1.56
  3,17-didehydrostemmadenine + NADPH + H2O => (16S)-deshydroxymethyl-stemmadenine + formate + NADP(+) [RHEA:58524] PMID:29511102
  3,17-didehydrostemmadenine + NADPH + H2O => (16R)-deshydroxymethyl-stemmadenine + formate + NADP(+) [RHEA:58528] PMID:29511102
  3,17-didehydrostemmadenine + NADPH => 17-dehydrostemmadenine + NADP(+) [RHEA:58560] PMID:29511102
  Cofactors: Zn(2+)
  Function: Component of iboga and aspidosperma monoterpenoid indole alkaloids (MIAs, e.g. tabersonine and catharanthine) biosynthesis pathway from 19E-geissoschizine. Catalyzes the first oxidation step of the unstable intermediate product resulting from the reaction triggered by the geissoschizine oxidase (GO) in the stemmadenine biosynthesis process from 19E-geissoschizine.
  Evidence for the pathway: experimental (PMID:29511102)
Member: Protein REDOX 2, gene Redox2, UniProt A0A2P1GIY9, EC 1.1.1.439
  17-dehydrostemmadenine + NADPH + 2 H(+) => 15alpha-stemmadenine + NADP(+) [RHEA:58564] PMID:29511102
  Evidence for the pathway: experimental (PMID:29511102)
Member: Stemmadenine O-acetyltransferase, gene SAT, UniProt A0A2P1GIW7, EC 2.3.1.323
  15alpha-stemmadenine + acetyl-CoA => O-acetyl-15alpha-stemmadenine + CoA [RHEA:58568] PMID:29511102
  Function: Component of iboga and aspidosperma monoterpenoid indole alkaloids (MIAs, e.g. tabersonine and catharanthine) biosynthesis pathway from 19E-geissoschizine. Acetyltransferase that catalyzes the formation of O-acetylstemmadenine from stemmadenine.
  Evidence for the pathway: experimental (PMID:29511102)
Member: Secologanin synthase 2, gene SLS2, UniProt U5NDT8, EC 1.14.19.62
  loganin + reduced [NADPH--hemoprotein reductase] + O2 => secologanin + oxidized [NADPH--hemoprotein reductase] + 2 H2O + H(+) [RHEA:20585] PMID:24104568, PMID:26285573
  secologanin + reduced [NADPH--hemoprotein reductase] + O2 => secoxyloganin + oxidized [NADPH--hemoprotein reductase] + H2O + 2 H(+) [RHEA:72667] PMID:26285573
  Cofactors: heme
  Location: Endoplasmic reticulum membrane; Single-pass membrane protein
  Evidence for the pathway: experimental (PMID:24104568)
Member: Tabersonine/lochnericine 19-hydroxylase, gene T19H, UniProt F5BHA2, EC 1.14.14.-
  (-)-tabersonine + reduced [NADPH--hemoprotein reductase] + O2 => (-)-(R)-19-hydroxytabersonine + oxidized [NADPH--hemoprotein reductase] + H2O + H(+) [RHEA:61044] PMID:21454651, PMID:31009114
  lochnericine + reduced [NADPH--hemoprotein reductase] + O2 => horhammericine + oxidized [NADPH--hemoprotein reductase] + H2O + H(+) [RHEA:61048] PMID:21454651, PMID:31009114
  (-)-vincadifformine + reduced [NADPH--hemoprotein reductase] + O2 => (-)-minovincinine + oxidized [NADPH--hemoprotein reductase] + H2O + H(+) [RHEA:61052] PMID:31009114
  Cofactors: heme
  Location: Endoplasmic reticulum membrane; Single-pass membrane protein
  Evidence for the pathway: experimental (PMID:21454651, PMID:31009114)
Member: Tabersonine-19-hydroxy-O-acetyltransferase, gene TAT, UniProt A0A2K8FQU5, EC 2.3.1.-
  horhammericine + acetyl-CoA = 19-O-acetylhorhammericine + CoA [RHEA:61068] PMID:29438577, PMID:31009114
  (-)-(R)-19-hydroxytabersonine + acetyl-CoA = (-)-(R)-19-O-acetyltabersonine + CoA [RHEA:61072] PMID:29438577, PMID:31009114
  (-)-minovincinine + acetyl-CoA = (-)-echitovenine + CoA [RHEA:61076] PMID:29438577, PMID:31009114
  Location: Cytoplasm. Nucleus
  Evidence for the pathway: experimental (PMID:31009114)
Member: Tabersonine 6,7-epoxidase isoform 1, gene TEX1, UniProt A0A343URW6, EC 1.14.14.-
  (-)-tabersonine + reduced [NADPH--hemoprotein reductase] + O2 => lochnericine + oxidized [NADPH--hemoprotein reductase] + H2O + H(+) [RHEA:61056] PMID:29934299, PMID:31009114
  Cofactors: heme
  Location: Endoplasmic reticulum membrane; Single-pass membrane protein
  Function: Component of the monoterpenoid indole alkaloids (MIAs, e.g. echitovenine, tabersonine, lochnericine, 19-hydroxytabersonine and horhammericine) biosynthetic pathway; MIAs are used in cancer treatment and other medical applications (PubMed:31009114). Cytochrome P450 catalyzing the conversion of tabersonine to lochnericine (PubMed:29934299, PubMed:31009114).
  Evidence for the pathway: experimental (PMID:31009114)
Member: Tabersonine 6,7-epoxidase isoform 2, gene TEX2, UniProt A0A343URW7, EC 1.14.14.-
  (-)-tabersonine + reduced [NADPH--hemoprotein reductase] + O2 => lochnericine + oxidized [NADPH--hemoprotein reductase] + H2O + H(+) [RHEA:61056] PMID:29934299, PMID:31009114
  Cofactors: heme
  Location: Endoplasmic reticulum membrane; Single-pass membrane protein
  Function: Component of the monoterpenoid indole alkaloids (MIAs, e.g. echitovenine, tabersonine, lochnericine, 19-hydroxytabersonine and horhammericine) biosynthetic pathway; MIAs are used in cancer treatment and other medical applications (PubMed:31009114). Cytochrome P450 catalyzing the conversion of tabersonine to lochnericine (PubMed:29934299, PubMed:31009114).
  Evidence for the pathway: experimental (PMID:31009114)
Member: Tabersonine synthase, gene TS, UniProt A0A2P1GIW3, EC 5.5.1.38
  dehydrosecodine => (-)-tabersonine [RHEA:81307] PMID:29724909, PMID:32066966, PMID:38319969
  dihydroprecondylocarpine acetate => (-)-tabersonine + acetate + H(+) [RHEA:58584] PMID:29511102, PMID:29724909, PMID:32066966
  Location: Cytoplasm, cytosol. Nucleus
  Function: Component of iboga and aspidosperma monoterpenoid indole alkaloids (MIAs, e.g. tabersonine and catharanthine) biosynthesis pathway from 19E-geissoschizine, psychoactive compounds likely to be used in the treatment of opioid dependence (PubMed:29511102, PubMed:29724909, PubMed:32066966, PubMed:38319969). Catalyzes the conversion of dehydrosecodine to tabersonine, a precursor of vindoline; this process starts with the conversion of dihydroprecondylocarpine acetate to dehydrosecodine (PubMed:29511102, PubMed:29724909, PubMed:32066966, PubMed:38319969).
  Evidence for the pathway: experimental (PMID:29511102, PMID:29724909, PMID:32066966, PMID:38319969)
Member: (+)-vincadifformine 19-hydroxylase, gene V19H, UniProt P0DO22, EC 1.14.14.-
  (+)-vincadifformine + reduced [NADPH--hemoprotein reductase] + O2 => (+)-minovincinine + oxidized [NADPH--hemoprotein reductase] + H2O + H(+) [RHEA:61040] PMID:31009114, PMID:35660549
  Cofactors: heme
  Regulation: The enantiomer (-)-vincadifformine acts as a competitive inhibitor.
  Location: Endoplasmic reticulum membrane; Single-pass membrane protein
  Evidence for the pathway: experimental (PMID:31009114)

Pathway: Alkaloid biosynthesis in Catharanthus roseus (Madagascar periwinkle) (Vinca rosea).
